Organism: Agrobacterium fabrum (strain C58 / ATCC 33970) (Agrobacterium tumefaciens (strain C58))

Sub-pathway: D-glyceraldehyde 3-phosphate and glycerone phosphate from D-glucose
Step 2 of 4: Glucose-6-phosphate isomerase, gene pgi (Atu0404), UniProt Q8UI94, EC 5.3.1.9
  alpha-D-glucose 6-phosphate = beta-D-fructose 6-phosphate [RHEA:11816]
  Location: Cytoplasm
  Function: Catalyzes the reversible isomerization of glucose-6-phosphate to fructose-6-phosphate.
  Evidence for the pathway: by sequence model

Sub-pathway: D-glyceraldehyde 3-phosphate from glycerone phosphate
Step 1 of 1: Triosephosphate isomerase, gene tpiA (Atu1620), UniProt Q8UEY3, EC 5.3.1.1
  D-glyceraldehyde 3-phosphate = dihydroxyacetone phosphate [RHEA:18585]
  Location: Cytoplasm
  Function: Involved in the gluconeogenesis. Catalyzes stereospecifically the conversion of dihydroxyacetone phosphate (DHAP) to D-glyceraldehyde-3-phosphate (G3P).
  Evidence for the pathway: by sequence model

Sub-pathway: pyruvate from D-glyceraldehyde 3-phosphate
Step 2 of 5: Phosphoglycerate kinase, gene pgk (Atu3739), UniProt Q8U9I9, EC 2.7.2.3
  (2R)-3-phosphoglycerate + ATP = (2R)-3-phospho-glyceroyl phosphate + ADP [RHEA:14801]
  Location: Cytoplasm
  Evidence for the pathway: by sequence model
Step 3 of 5: 2,3-bisphosphoglycerate-independent phosphoglycerate mutase, gene gpmI (Atu3469), UniProt Q8UAA5, EC 5.4.2.12
  (2R)-2-phosphoglycerate = (2R)-3-phosphoglycerate [RHEA:15901]
  Cofactors: Mn(2+)
  Function: Catalyzes the interconversion of 2-phosphoglycerate and 3-phosphoglycerate.
  Evidence for the pathway: by sequence model
Step 4 of 5: Enolase, gene eno (Atu1426), UniProt Q8UFH1, EC 4.2.1.11
  (2R)-2-phosphoglycerate = phosphoenolpyruvate + H2O [RHEA:10164]
  Cofactors: Mg(2+)
  Location: Cytoplasm. Secreted. Cell surface
  Function: Catalyzes the reversible conversion of 2-phosphoglycerate (2-PG) into phosphoenolpyruvate (PEP). It is essential for the degradation of carbohydrates via glycolysis.
  Evidence for the pathway: by sequence model

Pathway: glycolysis (carbohydrate degradation) in Agrobacterium fabrum (strain C58 / ATCC 33970) (Agrobacterium tumefaciens (strain C58)).
